Possible Homo sapiens genes, matched automatically to the figure's text: ATG13, ATG101, ATG12, ATG5

Caption: An overview of autophagy machinery. Autophagy, based on route of delivery, three different kinds of autophagy mechanisms were happen
Paper: Real-state of autophagy signaling pathway in neurodegenerative disease; focus on multiple sclerosis. Mehdi Hassanpour, et al. J Inflamm (Lond). 2020;17:6. PMC7014934, F1
Pathway figure: An overview of autophagy machinery
